MNXR193746: reaction in the MetaNetX namespace

Reaction: acetyl-CoA (MNXM1104266) + N-glycylclavaminate (MNXM1132789) = N-acetylglycylclavaminate (MNXM1132790) + H(+) (MNXM1) + CoA (MNXM727276)
Mass and charge balanced.
EC numbers: 2.3.1

The same reaction in each source database:
- MetaCyc RXN-22224: acetyl-CoA + N-glycylclavaminate => N-acetylglycylclavaminate + coenzyme A + H+
